Caption: Graphical abstractHydrogels modified with the extracellular matrix of costal cartilage (ECM-Gels) loaded with Lenti-Sphk2-cartilage endplate stem cells (CESCs) near the cartilage endplate (CEP) produced Lenti-Sphk2-exosomes (Exos) continuously and steadily. Lenti-Sphk2-Exos could cut across the annulus fibrous and carry Sphk2 into nucleus pulposus cells (NPCs). After entering the cytoplasm, Sphk2 phosphorylates sphingosine and generates sphingosine-1-phosphate (S1P), thus activating the intracellular PI3K/AKT signaling pathway and increasing autophagy. Activation of autophagy could inhibit senescence of NPCs by reducing SASP protein expression. Ultimately, Lenti-Sphk2-Exos ameliorated intervertebral disc degeneration by balancing autophagy/senescence.
Paper: Injectable cartilage matrix hydrogel loaded with cartilage endplate stem cells engineered to release exosomes for non-invasive treatment of intervertebral disc degeneration. Liwen Luo, et al. Bioact Mater. 2022 Sep;15:29-43. PMC8940768, F6
Pathway figure: Injectable cartilage matrix hydrogel loaded with cartilage endplate stem cells engineered to release exosomes for non-invasive treatment of intervertebral disc degeneration
